Pathway figure: Clock-cancer connection in Non-Hodgkin’s Lymphoma: a genetic association study and pathway analysis of the circadian gene Cryptochrome 2
Paper: Clock-cancer connection in Non-Hodgkin’s Lymphoma: a genetic association study and pathway analysis of the circadian gene Cryptochrome 2. Aaron E. Hoffman, et al. Cancer Res. ;69(8):3605-3613. PMC3175639, F2
Candidate Homo sapiens genes, from OCR of the figure and alias matching: SAMD9, VEGFC, ZBTB32, PMAIP1, GBP1, TXNIP, IFNG, UBR2, IL6, CEACAM5, CEACAM1, CEACAM6, IL1RAP

Caption: This network was identified as operative in Immune Response, Cell-to-Cell Signaling and Interaction, and Hematological System Development and Function, as determined by Ingenuity Pathway Analysis software. Each shaded transcript was significantly altered following CRY2 silencing, with a mean fold change>|2| and B-H P-value <0.01 in both biologic replicates of the whole genome microarray. Genes depicted in red are upregulated, while those in green are downregulated. Higher intensity color corresponds to greater magnitude of the fold change. Of the 29 molecules in the network which were significantly altered 27 were upregulated, while only 2 were downregulated; which is consistent with CRY2’s role as a transcriptional repressor.
